Ccdc50 (MGI:MGI:1914751)
GO-CAM causal activity model. Organism: Mus musculus.

Annotated activities:
- Ccdc50 acts causally upstream of or within sensory perception of sound [sequence orthology: PMID 17503326]
Other statements:
- Ccdc50 (located in cytoplasm) [direct assay: PMID 17503326]
- Ccdc50 (located in microtubule cytoskeleton) [direct assay: PMID 17503326]